XB-ART-1627:Novel Daple-like protein positively regulates both the Wnt/beta-catenin pathway and the Wnt/JNK pathway in Xenopus.
Organism: Xenopus laevis
Type: Gene Ontology causal activity model
This has two possible ways of capturing the multiple mutant genes used in the paper. Should transgenes be concatenated if they are from distinct experiments?

Activities:
1. activity of ccdc88c.L [PMID 16026968]
   is causally upstream of or within gastrulation with mouth forming second [PMID 16026968]; axis elongation [PMID 16026968]; JUN phosphorylation [PMID 16026968]; anterior/posterior axis specification [PMID 16026968]

2. activity of ctnnb1.L [PMID 16026968]
   is causally upstream of or within anterior/posterior axis specification [PMID 16026968]; axis elongation [PMID 16026968]

3. activity of dvl1.L [PMID 16026968]
   is causally upstream of or within anterior/posterior axis specification [PMID 16026968]

4. activity of vangl2.L [PMID 16026968]
   is causally upstream of or within gastrulation with mouth forming second [PMID 16026968]

5. activity of fzd7.L [PMID 16026968]
   is causally upstream of or within JUN phosphorylation [PMID 16026968]

Gene products: ccdc88c.L, ctnnb1.L, dvl1.L, fzd7.L, vangl2.L